YKR070W (SGD:S000001778)
GO-CAM causal activity model. Organism: Saccharomyces cerevisiae S288C.

Annotated activities:
- YKR070W has no recorded molecular function [no data found: GO_REF:0000015]
- YKR070W has no recorded biological process [no data found: GO_REF:0000015]
Other statements:
- YKR070W (located in mitochondrion) [high throughput direct assay: PMID 24769239]